Ligand: zaragozic acid A
Type: natural product

Targets:
- squalene synthase [FDFT1] (inhibitor, inhibition; pKi 9.6; human; PMID 7864626)
- squalene synthase [FDFT1] (inhibitor, inhibition; pIC50 9.2; human; PMID 9473303)
- squalene synthase [Fdft1] (inhibitor, inhibition; pKi 10.1; rat; PMID 8419946)